A drug

Properties:
  Formula: C29H29N3O3S
  Exact mass: 499.1930
  Mol weight: 499.62

Efficacy:
  Veterinary

Name of this drug: Lubabegron (USAN/INN)
KEGG drug D10445

Comment:
  Reduces environmental gas emissions per unit of beef yield
  Chemical structure group: DG01841

Cross-references:
  CAS: 391920-32-4
  PubChem: 172232538
